Candidate Homo sapiens genes, from OCR of the figure and alias matching: IGF1, JAK2, SLC38A9, MTOR

Caption: The interplay of GH, IGF-1, insulin, hybrid receptor and nutrients in the muscle. Schematic and simplified signalling pathway and the interplay of GH, IGF-1, insulin, hybrid receptor and nutrients in the muscle. AA (amino-acid) stimulates mTOR kinase activity mainly in 3 ways: (1) The leucine sensor Sestrin, (2) the lysosomal sensor SLC38A9, (3) The arginine sensor [cellular arginine sensor for mTORC1 (CASTOR1)]. GH activates via IRIS and SHC protein and mitogenic effects as well as IGF-1R/InsulinR and HybridR. GH also stimulates via JAK/STAT local muscular IGF-1 secretion. In addition, the metabolic effects of GH impact on muscle anabolism. The main metabolic action of GH is a lipolytic action on adipose tissue, releasing free fatty acids (FFA), which favours protein preservation, as well as liver and kidney-enhanced gluconeogenesis.
Paper: GH/IGF-1 Abnormalities and Muscle Impairment: From Basic Research to Clinical Practice. Betina Biagetti, et al. Int J Mol Sci. 2021 Jan;22(1):415. PMC7795003, Figure 3
Pathway figure: Interplay of GH, IGF-1, insulin, hybrid receptor and nutrients in the muscle
